Pdcd6ip (MGI:MGI:1333753)
Organism: Mus musculus
Type: Gene Ontology causal activity model

Annotated activities:
- Pdcd6ip acts causally upstream of or within apoptotic process [PMID 10858458]
- Pdcd6ip has protein binding; input Cep55 [PMID 20176808]
Other statements:
- Pdcd6ip (located in cytosol) [PMID 9880530]